stau1 (ZFIN:ZDB-GENE-030131-6372)
Organism: Danio rerio
Type: Gene Ontology causal activity model

Annotated activities:
- stau1 has RNA binding; input nanos3 [PMID 16513105]
- stau1 acts causally upstream of or within germ cell development [PMID 16513105]